# NAD-dependent protein deacetylase sirtuin-1 (SIRT1, UniProt Q96EB6)

Organism: Homo sapiens
EC: 3.5.1.-

## Function
NAD-dependent protein deacetylase that links transcriptional regulation directly to intracellular energetics and participates in the coordination of several separated cellular functions such as cell cycle, response to DNA damage, metobolism, apoptosis and autophagy. Can modulate chromatin function through deacetylation of histones and can promote alterations in the methylation of histones and DNA, leading to transcriptional repression. Deacetylates a broad range of transcription factors and coregulators, thereby regulating target gene expression positively and negatively. Serves as a sensor of the cytosolic ratio of NAD(+)/NADH which is altered by glucose deprivation and metabolic changes associated with caloric restriction. Is essential in skeletal muscle cell differentiation and in response to low nutrients mediates the inhibitory effect on skeletal myoblast differentiation which also involves 5'-AMP-activated protein kinase (AMPK) and nicotinamide phosphoribosyltransferase (NAMPT). Component of the eNoSC (energy-dependent nucleolar silencing) complex, a complex that mediates silencing of rDNA in response to intracellular energy status and acts by recruiting histone-modifying enzymes. The eNoSC complex is able to sense the energy status of cell: upon glucose starvation, elevation of NAD(+)/NADP(+) ratio activates SIRT1, leading to histone H3 deacetylation followed by dimethylation of H3 at 'Lys-9' (H3K9me2) by SUV39H1 and the formation of silent chromatin in the rDNA locus. Deacetylates 'Lys-266' of SUV39H1, leading to its activation. Inhibits skeletal muscle differentiation by deacetylating PCAF and MYOD1. Deacetylates H2A and 'Lys-26' of HIST1H1E. Deacetylates 'Lys-16' of histone H4 (in vitro). Involved in NR0B2/SHP corepression function through chromatin remodeling: Recruited to LRH1 target gene promoters by NR0B2/SHP thereby stimulating histone H3 and H4 deacetylation leading to transcriptional repression. Proposed to contribute to genomic integrity via positive regulation of telomere length; however, reports on localization to pericentromeric heterochromatin are conflicting. Proposed to play a role in constitutive heterochromatin (CH) formation and/or maintenance through regulation of the available pool of nuclear SUV39H1. Upon oxidative/metabolic stress decreases SUV39H1 degradation by inhibiting SUV39H1 polyubiquitination by MDM2. This increase in SUV39H1 levels enhances SUV39H1 turnover in CH, which in turn seems to accelerate renewal of the heterochromatin which correlates with greater genomic integrity during stress response. Deacetylates 'Lys-382' of p53/TP53 and impairs its ability to induce transcription-dependent proapoptotic program and modulate cell senescence. Deacetylates TAF1B and thereby represses rDNA transcription by the RNA polymerase I. Deacetylates MYC, promotes the association of MYC with MAX and decreases MYC stability leading to compromised transformational capability. Deacetylates FOXO3 in response to oxidative stress thereby increasing its ability to induce cell cycle arrest and resistance to oxidative stress but inhibiting FOXO3-mediated induction of apoptosis transcriptional activity; also leading to FOXO3 ubiquitination and protesomal degradation. Appears to have a similar effect on MLLT7/FOXO4 in regulation of transcriptional activity and apoptosis. Deacetylates DNMT1; thereby impairs DNMT1 methyltransferase-independent transcription repressor activity, modulates DNMT1 cell cycle regulatory function and DNMT1-mediated gene silencing. Deacetylates RELA/NF-kappa-B p65 thereby inhibiting its transactivating potential and augments apoptosis in response to TNF-alpha. Deacetylates HIF1A, KAT5/TIP60, RB1 and HIC1. Deacetylates FOXO1 resulting in its nuclear retention and enhancement of its transcriptional activity leading to increased gluconeogenesis in liver. Inhibits E2F1 transcriptional activity and apoptotic function, possibly by deacetylation. Involved in HES1- and HEY2-mediated transcriptional repression. In cooperation with MYCN seems to be involved in transcriptional repression of DUSP6/MAPK3 leading to MYCN stabilization by phosphorylation at 'Ser-62'. Deacetylates MEF2D. Required for antagonist-mediated transcription suppression of AR-dependent genes which may be linked to local deacetylation of histone H3. Represses HNF1A-mediated transcription. Required for the repression of ESRRG by CREBZF. Modulates AP-1 transcription factor activity. Deacetylates NR1H3 AND NR1H2 and deacetylation of NR1H3 at 'Lys-434' positively regulates transcription of NR1H3:RXR target genes, promotes NR1H3 proteosomal degradation and results in cholesterol efflux; a promoter clearing mechanism after reach round of transcription is proposed. Involved in lipid metabolism. Implicated in regulation of adipogenesis and fat mobilization in white adipocytes by repression of PPARG which probably involves association with NCOR1 and SMRT/NCOR2. Deacetylates ACSS2 leading to its activation, and HMGCS1. Involved in liver and muscle metabolism. Through deacteylation and activation of PPARGC1A is required to activate fatty acid oxidation in skeletel muscle under low-glucose conditions and is involved in glucose homeostasis. Involved in regulation of PPARA and fatty acid beta-oxidation in liver. Involved in positive regulation of insulin secretion in pancreatic beta cells in response to glucose; the function seems to imply transcriptional repression of UCP2. Proposed to deacetylate IRS2 thereby facilitating its insuline-induced tyrosine phosphorylation. Deacetylates SREBF1 isoform SREBP-1C thereby decreasing its stability and transactivation in lipogenic gene expression. Involved in DNA damage response by repressing genes which are involved in DNA repair, such as XPC and TP73, deacetylating XRCC6/Ku70, and faciliting recruitment of additional factors to sites of damaged DNA, such as SIRT1-deacetylated NBN can recruit ATM to initiate DNA repair and SIRT1-deacetylated XPA interacts with RPA2. Also involved in DNA repair of DNA double-strand breaks by homologous recombination and specifically single-strand annealing independently of XRCC6/Ku70 and NBN. Transcriptional suppression of XPC probably involves an E2F4:RBL2 suppressor complex and protein kinase B (AKT) signaling. Transcriptional suppression of TP73 probably involves E2F4 and PCAF. Deacetylates WRN thereby regulating its helicase and exonuclease activities and regulates WRN nuclear translocation in response to DNA damage. Deacetylates APEX1 at 'Lys-6' and 'Lys-7' and stimulates cellular AP endonuclease activity by promoting the association of APEX1 to XRCC1. Increases p53/TP53-mediated transcription-independent apoptosis by blocking nuclear translocation of cytoplasmic p53/TP53 and probably redirecting it to mitochondria. Deacetylates XRCC6/Ku70 at 'Lys-539' and 'Lys-542' causing it to sequester BAX away from mitochondria thereby inhibiting stress-induced apoptosis. Is involved in autophagy, presumably by deacetylating ATG5, ATG7 and MAP1LC3B/ATG8. Deacetylates AKT1 which leads to enhanced binding of AKT1 and PDK1 to PIP3 and promotes their activation. Proposed to play role in regulation of STK11/LBK1-dependent AMPK signaling pathways implicated in cellular senescence which seems to involve the regulation of the acetylation status of STK11/LBK1. Can deacetylate STK11/LBK1 and thereby increase its activity, cytoplasmic localization and association with STRAD; however, the relevance of such activity in normal cells is unclear. In endothelial cells is shown to inhibit STK11/LBK1 activity and to promote its degradation. Deacetylates SMAD7 at 'Lys-64' and 'Lys-70' thereby promoting its degradation. Deacetylates CIITA and augments its MHC class II transacivation and contributes to its stability. Deacteylates MECOM/EVI1. Isoform 2 is shown to deacetylate 'Lys-382' of p53/TP53, however with lower activity than isoform 1. In combination, the two isoforms exert an additive effect. Isoform 2 regulates p53/TP53 expression and cellular stress response and is in turn repressed by p53/TP53 presenting a SIRT1 isoform-dependent auto-regulatory loop. In case of HIV-1 infection, interacts with and deacetylates the viral Tat protein. The viral Tat protein inhibits SIRT1 deacetylation activity toward RELA/NF-kappa-B p65, thereby potentiates its transcriptional activity and SIRT1 is proposed to contribute to T-cell hyperactivation during infection. SirtT1 75 kDa fragment: catalytically inactive 75SirT1 may be involved in regulation of apoptosis. May be involved in protecting chondrocytes from apoptotic death by associating with cytochrome C and interfering with apoptosome assembly.

## Reactions catalysed
NAD => 2'-O-Acetyl adenosine-5-diphosphoribose

## Regulation
NAD-dependent protein deacetylase sirtuin-1 inhibits (-) Cellular tumor antigen p53
NAD activates (+) NAD-dependent protein deacetylase sirtuin-1
NAD-dependent protein deacetylase sirtuin-1 inhibits (-) BMAL1/CLOCK complex
NAD-dependent protein deacetylase sirtuin-1 activates (+) [Peroxisome proliferator-activated receptor gamma coactivator 1-alpha:Nuclear receptor ROR-alpha]